# NGF
Organism: Homo sapiens
Identifier: P01138
Protein name: Beta-nerve growth factor

Regulation collected from pathway and interaction resources:
- NTRK1 (High affinity nerve growth factor receptor) activates NGF [AlzPathway, BioGRID, CellCall, Cui2007, DIP, HINT, HPMR, HPRD, IntAct, Lit-BM-17, PhosphoPoint, SPIKE, SignaLink3, Wang; PMID 17404842, 9775403, 10490030, 10713102, 1849459, 9083066, 9857023, 11729324, 11738045, 14985763, 17196528, 17145710, 8155326, 21071413, 23331499]
- NGFR (Tumor necrosis factor receptor superfamily member 16) activates NGF [AlzPathway, CellCall, Cui2007, DIP, HINT, HPMR, HPRD, Lit-BM-17, SPIKE, Wang; PMID 16893414, 9775403, 1372492, 1714587, 2172988, 3037029, 11729324, 14985763, 15131306, 11114882, 15258592]
- MMP7 (Matrilysin) activates NGF [HPRD, Wang; PMID 11729324]
- PLG (Plasminogen) activates NGF [HPRD, Wang; PMID 11729324]
- THBS1 (Thrombospondin-1) activates NGF [SIGNOR; PMID 10708953]
- Signalling regulators without a cited paper, each activates NGF: DNM1, FRS2, FURIN, IKBKB, MYD88, PSENEN, SH2B1 [Wang]
- Signalling regulators without a cited paper, each inhibits NGF: MAGED1 [Wang]
- Signalling regulators without a cited paper, each acts on NGF: ROR1 [PhosphoPoint]
- FOSB+JUN complex induces transcription of NGF [ExTRI, NTNU.Curated, TRRUST; PMID 10646503, 11905996, 19912794, 2111020, 8717334, 9724805]
- FOSB+JUNB complex induces transcription of NGF [ExTRI, NTNU.Curated, TRRUST; PMID 10646503, 11905996, 19912794, 2111020, 8717334, 9724805]
- FOSB+JUND complex induces transcription of NGF [ExTRI, NTNU.Curated, TRRUST; PMID 10646503, 11905996, 19912794, 2111020, 8717334, 9724805]
- FOSL1+JUN complex induces transcription of NGF [ExTRI, NTNU.Curated, TRRUST; PMID 10646503, 11905996, 19912794, 2111020, 8717334, 9724805]
- FOSL1+JUNB complex induces transcription of NGF [ExTRI, NTNU.Curated, TRRUST; PMID 10646503, 11905996, 19912794, 2111020, 8717334, 9724805]
- FOSL1+JUND complex induces transcription of NGF [ExTRI, NTNU.Curated, TRRUST; PMID 10646503, 11905996, 19912794, 2111020, 8717334, 9724805]
- FOSL2+JUN complex induces transcription of NGF [ExTRI, NTNU.Curated, TRRUST; PMID 10646503, 11905996, 19912794, 2111020, 8717334, 9724805]
- FOSL2+JUNB complex induces transcription of NGF [ExTRI, NTNU.Curated, TRRUST; PMID 10646503, 11905996, 19912794, 2111020, 8717334, 9724805]
- FOSL2+JUND complex induces transcription of NGF [ExTRI, NTNU.Curated, TRRUST; PMID 10646503, 11905996, 19912794, 2111020, 8717334, 9724805]
- FOS+JUN complex induces transcription of NGF [ExTRI, NTNU.Curated, TRRUST; PMID 10646503, 11905996, 19912794, 2111020, 8717334, 9724805]
- FOS+JUNB complex induces transcription of NGF [ExTRI, NTNU.Curated, TRRUST; PMID 10646503, 11905996, 19912794, 2111020, 8717334, 9724805]
- FOS+JUND complex induces transcription of NGF [ExTRI, NTNU.Curated, TRRUST; PMID 10646503, 11905996, 19912794, 2111020, 8717334, 9724805]
- JUN complex induces transcription of NGF [ExTRI, NTNU.Curated, TRRUST; PMID 10646503, 11905996, 19912794, 2111020, 8717334, 9724805]
- JUNB complex induces transcription of NGF [ExTRI, NTNU.Curated, TRRUST; PMID 10646503, 11905996, 19912794, 2111020, 8717334, 9724805]
- JUNB+JUND complex induces transcription of NGF [ExTRI, NTNU.Curated, TRRUST; PMID 10646503, 11905996, 19912794, 2111020, 8717334, 9724805]
- JUND complex induces transcription of NGF [ExTRI, NTNU.Curated, TRRUST; PMID 10646503, 11905996, 19912794, 2111020, 8717334, 9724805]
- JUN+JUNB complex induces transcription of NGF [ExTRI, NTNU.Curated, TRRUST; PMID 10646503, 11905996, 19912794, 2111020, 8717334, 9724805]
- JUN+JUND complex induces transcription of NGF [ExTRI, NTNU.Curated, TRRUST; PMID 10646503, 11905996, 19912794, 2111020, 8717334, 9724805]
- FOS (Protein c-Fos) induces transcription of NGF [ExTRI, NTNU.Curated, PAZAR, TRRUST, DoRothEA confidence A; PMID 2111020, 2849107, 8473354, 8717334, 9221899]
- JUN (Transcription factor Jun) induces transcription of NGF [ExTRI, RegNetwork, TRED, TRRUST, DoRothEA confidence A; PMID 11733514, 11905996, 2111020, 8717334]
- AR (Androgen receptor) induces transcription of NGF [ExTRI, HTRIdb; PMID 15135217, 20610535]
- CREB1 (Cyclic AMP-responsive element-binding protein 1) induces transcription of NGF [ExTRI, NTNU.Curated; PMID 15135217]
- ING4 (Inhibitor of growth protein 4) represses transcription of NGF [TRRUST; PMID 22078444]
- hsa-let-7a targets the mRNA of NGF [miRTarBase; PMID 31925656]
- Binding partners, no direction known: A2M [HPRD, InnateDB; PMID 10681572, 9780213]; NGF [DIP, HINT, HPRD; PMID 26027732, 10490030, 10708862, 15131306, 17196528, 24830649, 27995962, 34136093, 9351801]

Intercellular roles and location: extracellular, intracellular, ligand, secreted, transmembrane
NetPath pathways: Brain-derived neurotrophic factor (BDNF)
SignaLink pathways: Receptor tyrosine kinase